A compound

Properties
  Formula: C2H8NO4P
  Exact mass: 141.0191
  Mol weight: 141.06

Reactions
  this compound + H2O <=> Acetaldehyde + Ammonia + Orthophosphate (R00748, EC 4.2.3.2)
  ATP + Ethanolamine <=> ADP + this compound (R01468, EC 2.7.1.82)
  S-Adenosyl-L-methionine + this compound <=> S-Adenosyl-L-homocysteine + N-Methylethanolamine phosphate (R02037, EC 2.1.1.103)
  CTP + this compound <=> Diphosphate + CDP-ethanolamine (R02038, EC 2.7.7.14)
  Phosphatidylethanolamine + H2O <=> 1,2-Diacyl-sn-glycerol + this compound (R02052, EC 3.1.4.3, 3.1.4.62)
  Sphinganine 1-phosphate <=> this compound + Hexadecanal (R02464, EC 4.1.2.27)
  L-Serine-phosphoethanolamine + H2O <=> L-Serine + this compound (R02817, EC 3.1.4.13)
  Sphingosine 1-phosphate <=> this compound + Hexadecenal (R06516, EC 4.1.2.27, 4.1.2.-)
  this compound + H2O <=> Ethanolamine + Orthophosphate (R06870, EC 3.1.3.75)
  1-(1-Alkenyl)-sn-glycero-3-phosphoethanolamine + H2O <=> 1-(1-Alkenyl)-sn-glycerol + this compound (R07380, EC 3.1.4.-)
  O-1-Alk-1-enyl-2-acyl-sn-glycero-3-phosphoethanolamine + H2O <=> 1-Alkenyl-2-acylglycerol + this compound (R07381, EC 3.1.4.3)
  C22971 + H2O <=> C22963 + this compound (R13399, EC 3.1.-.-)

Pathways
  Glycosylphosphatidylinositol (GPI)-anchor biosynthesis (map00563)
  Glycerophospholipid metabolism (map00564)
  Sphingolipid metabolism (map00600)
  Metabolic pathways (map01100)
  Cationic antimicrobial peptide (CAMP) resistance (map01503)
  Sphingolipid signaling pathway (map04071)

Modules
  Phosphatidylethanolamine (PE) biosynthesis, ethanolamine => PE (M00092)
  Sphingosine degradation (M00100)

Name of this compound: Ethanolamine phosphate
KEGG compound C00346
Also called: O-Phosphorylethanolamine; Phosphoethanolamine; O-Phosphoethanolamine

Cross-references
  CAS: 1071-23-4
  PubChem: 3639
  ChEBI: 17553
  PDB-CCD: OPE[PDBj]
  J-GLOBAL: J12.176B
